Ingenuity Pathway Analysis (IPA)-generated network of isobaric tag for relative and absolute quantitation (iTRAQ)-identified proteins and their interacting partners in Alzheimer's disease (AD) hippocampus (Hp)
Brain site-specific proteome changes in aging-related dementia. Arulmani Manavalan, et al. Exp Mol Med. 2013 Sep;45(9):e39. PMC3789264, F5

The Ingenuity Pathway Analysis (IPA)-generated network of isobaric tag for relative and absolute quantitation (iTRAQ)-identified proteins and their interacting partners in Alzheimer's disease (AD) hippocampus (Hp). The IPA construct networks based on the differentially regulated proteins and their potential link with other known proteins in human AD Hp. Solid and dashed connecting lines indicate the presence of direct and indirect interactions, respectively. Modulatory roles of proteins on the expression of other proteins are indicated by arrows.

Automatic matches of the figure's words to Homo sapiens gene names (unchecked): CEND1, SLC9D1, ALB, GAPDH, AHNAK, MBP, MARCKS, INA, MAPT
Automatic matches of the figure's words to Mus musculus gene names (unchecked): Cend1, Slc9d1, Alb, Gapdh, Ahnak, Mbp, Marcks, Ina, ap, Mapt
